Therapeutic Targeting of Autophagy: Potential and Concerns in Treating Cardiovascular Disease
Therapeutic Targeting of Autophagy: Potential and Concerns in Treating Cardiovascular Disease. Amabel M. Orogo, et al. Circ Res. ;116(3):489-503. PMC4313578, Figure 3

Hormones (insulin) and growth factors (IGF-1) signal through the PI3K/AKT pathway. AKT phosphorylates TSC2 and inhibits the TSC1/2 complex, leading to conversion of inactive RHEB-GDP to active RHEB-GTP and subsequent activation of mTORC1. Abundance of amino acids activate mTORC1 through RAG GTPases. AKT also activates mTORC1 by phosphorylating PRAS40, which is a negative regulator of mTORC1. AMPK is activated in response to low ATP levels and inactivates mTORC1 by phosphorylating TSC2 and RAPTOR. Resveratrol, metformin, and statins activate AMPK. Rapamycin inhibits mTOR activity.

Possible Homo sapiens genes, matched automatically to the figure's text: IGF1, TSC2, TSC1, RHEB, FOXO1, FOXO3, F3, DEPTOR, MLST8
